Curated chemical-gene interactions, Comparative Toxicogenomics Database
Organism: Mus musculus

Effects on cell and tissue processes:
- [Doxorubicin affects fatty acid metabolic process] which affects the abundance of the compound, in Serum (PMID 36587877)
- [fuzi drug herbal co-treated with Huang Qi] affects the reaction [[Doxorubicin affects fatty acid metabolic process] which affects the abundance of the compound], in Serum (PMID 36587877)

Compound: 3-hydroxydodecanoic acid (MeSH C022145)
